PATHOGENESIS-BASED THERAPY REVERSES CUTANEOUS ABNORMALITIES IN AN INHERITED DISORDER OF DISTAL CHOLESTEROL METABOLISM
PATHOGENESIS-BASED THERAPY REVERSES CUTANEOUS ABNORMALITIES IN AN INHERITED DISORDER OF DISTAL CHOLESTEROL METABOLISM. Amy S. Paller, et al. J Invest Dermatol. 2011 Nov;131(11):2242-2248. PMC3193573, F1

HMG-CoA reductase is a rate-limiting step early in the cholesterol biosynthetic pathway, which is inhibited by statins. CHILD syndrome results from mutations in NAD(P)H steroid dehydrogenase-like (NSDHL), which prevent the post-lanosterol generation of cholesterol, potentially leading to pathway-product deficiency in addition to metabolite accumulation. Conradi-Hünermann-Happle syndrome is due to mutations in a gene encoding emopamil binding protein (EBP), which acts distal to NSDHL in cholesterol biosynthesis.

Text mining of the figure suggests these Homo sapiens genes: EBP, NSDHL
